MNXR145437: Lipoate-ATP adenylate transferase

Reaction: diphosphate (MNXM11) + Lipoyl-AMP (MNXM732890) = (R)-lipoate (MNXM1371179) + ATP (MNXM3)
Not balanced or not checked.
Compounds:
- diphosphate (MNXM11; chebi:33019), HO7P2, charge -3, SMILES [H]OP(=O)([O-])OP(=O)([O-])[O-]
- Lipoyl-AMP (MNXM732890; biggM:lipoamp)
- (R)-lipoate (MNXM1371179; chebi:83088), C8H13O2S2, charge -1, SMILES O=C([O-])CCCC[C@@H]1CCSS1
- ATP (MNXM3; chebi:30616), C10H12N5O13P3, charge -4, SMILES NC1=NC=NC2=C1N=CN2[C@@H]1O[C@H](COP(=O)([O-])OP(=O)([O-])OP(=O)([O-])[O-])[C@@H](O)[C@H]1O
EC numbers: 2.7.7.63 (Transferred entry: 6.3.1.20); 6.3.1.20 (lipoate--protein ligase)

The same reaction in each source database:
- BiGG LIPATPT (Lipoate-ATP adenylate transferase): Lipoyl-AMP + Diphosphate = ATP C10H12N5O13P3 + Lipoate
- BiGG LIPATPT_2 (Lipoate-ATP adenylate transferase): Lipoyl-AMP + Diphosphate = ATP C10H12N5O13P3 + H+ + Lipoate
- BiGG LIPATPTm (Lipoate-ATP adenylate transferase(mitochondrial)): Diphosphate + Lipoyl-AMP = ATP C10H12N5O13P3 + Lipoate
